MNXR132065: mannan-binding lectin-associated serine protease-2

Reaction: Complement component C2 + H2O = Complement component C2a + Complement component C2b
Not balanced or not checked.
Compounds:
- Complement component C2 (MNXM11148; seedM:cpd12305)
- H2O (WATER; mnx:WATER), H2O, charge 0, SMILES [H]O[H]
- Complement component C2a (MNXM16816; seedM:cpd12328)
- Complement component C2b (MNXM16817; seedM:cpd12329)
EC numbers: 3.4.21; 3.4.21.104 (mannan-binding lectin-associated serine protease-2); 3.4.21.42 (complement subcomponent C1s)

The same reaction in each source database:
- SABIO-RK 13478: H2O + Complement component C2 = Complement component C2a + Complement component C2b
